SRC: pathway-derived functional interactions
Reactome functional interaction network. Organism: Homo sapiens.

SRC acts on [activation, catalysis, inhibition, same complex, shared input] PTPN11.
SRC acts on [activation, catalysis, inhibition] GAB1.
SRC acts on [activation, catalysis, same complex, same reaction, shared input] PLCG1.
SRC acts on [activation, catalysis, same complex, shared input] RAC1, VAV2.
SRC acts on [activation, catalysis, same reaction] KRAS.
SRC acts on [activation, catalysis] MAPK11, MAPK14.
SRC acts on [activation, inhibition, same complex, shared input] GNAI1, GNAI2, GNAI3, HGF, MET.
SRC acts on [activation, inhibition] GNAO1, GNAZ.
SRC acts on [activation, same complex, same reaction, shared input] EFNA1, EPHA2, EPHA3, EPHA4, JAK2, PIK3CA, PIK3R1.
SRC acts on [activation, same complex, shared input] ARHGEF7, BCAR1, CBL, CRK, GDNF, GFRA1, GIT2, NCK1, NCK2, NGEF, PAK1, PXN, RET, SH2D2A, SHC1, STAT3, STAT5A, TIAM1.
SRC acts on [activation, same reaction] EPHA1, F2RL2, HRAS, NRAS, PARD6A.
SRC acts on [activation] ABL1, ACTN1, AKT1, ARF6, BMX, CAV1, DAPP1, DOK1, DOK6, FARP2, FRS2, HGS, HSP90AB1, IGF1, IGF1R, IQGAP1, JUP, MAP2K1, MAP3K2, MAPK8, MMP2, MMP9, NFKB1, NFKBIA, NOS2, NUMB, PAK2, PAK4, PRKCI, PRKCZ, PTP4A1, RAB5A, RAPGEF1, RELA, RRAS, SGK1, SNCA, TRIP6, TRPV1, TRPV6.
SRC acts on [catalysis, same complex, same reaction, shared input] CDC42, FYN.
SRC acts on [catalysis, same complex, shared input] APBB1IP, CD80, CD86, CTLA4, DCC, FGA, FGB, FGG, GIT1, GRIN1, GRIN2B, ITGA2B, NTN1, RAP1A, RAP1B, SHB, SYK, TLN1, UNC5C, VAV3, VWF.
SRC acts on [catalysis, shared input] RPS27A, UBA52, UBB, UBC.
SRC acts on [catalysis] ACTN2, CAMK2A, CAMK2B, CD247, CD28, CD3G, CD47, CLEC7A, DLG1, DLG2, DLG3, DLG4, ERBB2, ERBB3, FCGR1A, FCGR2A, FCGR3A, FUNDC1, GRIN2A, IGHG1, IGHG2, IGHG3, IGHG4, IGHV, IGHV1-2, IGHV1-46, IGHV1-69, IGHV2-5, IGHV2-70, IGHV3-11, IGHV3-13, IGHV3-23, IGHV3-30, IGHV3-33, IGHV3-48, IGHV3-53, IGHV3-7, IGHV3-9, IGHV4-34, IGHV4-39, IGHV4-59, IGHV7-81, IGKC, IGKV1-12, IGKV1-16, IGKV1-17, IGKV1-33, IGKV1-39, IGKV1-5, IGKV1D-12, IGKV1D-16, IGKV2-29, IGKV2-30, IGKV2D-28, IGKV2D-30, IGKV2D-40, IGKV3-11, IGKV3-15, IGKV3-20, IGKV3D-20, IGKV4-1, IGKV5-2, IGLC1, IGLC2, IGLC3, IGLC6, IGLC7, IGLV, IGLV1-40, IGLV1-44, IGLV1-47, IGLV1-51, IGLV2-11, IGLV2-14, IGLV2-23, IGLV2-8, IGLV3-1, IGLV3-19, IGLV3-21, IGLV3-25, IGLV3-27, IGLV6-57, IGLV7-43, L1CAM, LCK, LRRC7, MAPK12, MAPK13, MYL12A, NCAM1, NEFL, NRG2, NRG4, NTRK2, PECAM1, RHOU, ROBO3, SIRPA, SPTA1, SPTAN1, SPTB, SPTBN1, SPTBN2, SPTBN4, SPTBN5, V1-11, V1-13, V1-16, V1-20, V1-3, V1-5, V1-7, V1-9, V2-11, V2-15, V2-17, V2-19, V2-8, V3-2, V3-3, V3-4, V4-1, V4-2, V4-6, V5-1, V5-4, V5-6, VAV1.
SRC acts on and is acted on by [activation, catalysis, same complex, shared input] FN1, ITGAV, ITGB3, KDR, PTK2, PTK2B, VEGFA.
SRC acts on and is acted on by [activation, catalysis] CDH1, CTNNB1, CTNND1, EGF, EGFR, PTPRA, RHOA, ROCK1, ROCK2.
SRC acts on and is acted on by [activation, same complex, shared input] EFNB1, EPHB1, EPHB2, SDC2.
SRC acts on and is acted on by [activation] AFDN, CTNNA1, PRKCD.
SRC acts on and is acted on by [catalysis] AREG, BTC, EPGN, EREG, HBEGF, TGFA.
SRC acts on and is inhibited (-) by [activation, catalysis, inhibition] SPRY2.
SRC acts on and is inhibited (-) by [activation, inhibition] RGS1.
SRC acts on and is inhibited (-) by [catalysis, inhibition, same complex, same reaction, shared input] ERBB4.
SRC acts on and is inhibited (-) by [catalysis, inhibition] NRG1, PPP2CA, PPP2CB, PPP2R1A.
SRC inhibits (-) [inhibition, same complex, shared input] RUNX3.
SRC inhibits (-) and is acted on by [activation, inhibition] CARM1, NCOA2, TGFB1.
SRC is acted on by [activation, catalysis] PTPN1.
SRC is acted on by [activation, same complex, same reaction, shared input] PDGFB, PDGFRB.
SRC is acted on by [activation, same complex, shared input] AR, ESR1, GNAT3, RACK1.
SRC is acted on by [activation, same reaction] GNB1, GNG2, PRKCE.
SRC is acted on by [activation] CRIPTO, GPC1, IL1RAP, IL1RL1, IL33, IRAK1, IRAK4, ITGA4, ITGA9, ITGB1, MYD88, NECTIN3, PLAU, PLAUR, PRKCA, PRKCB, PRKCG, PRKCH, PRKCQ, PTN, PTPN13, PTPN2, PTPRJ, PVR, RALA, RALB, S1PR1, S1PR3, TNC, TRAF6, VCAM1, VTN.
SRC is acted on by [catalysis, same complex, shared input] GRB2.
SRC is acted on by [expression control] EP300, HNF4A, HNF4G, TCF12, TCF7L2.
SRC is functionally linked, without direction, to [activation, inhibition, same complex, shared input] CSK.
SRC is functionally linked, without direction, to [same complex, same reaction, shared input] NTF3, NTRK3.
SRC is functionally linked, without direction, to [same complex, shared input] ABLIM1, ABLIM2, ABLIM3, ALK, ALKAL2, ARHGAP35, ARRB1, ARRB2, ARTN, AXL, BTK, CAPN2, CSF1, CSF1R, CTTN, DIAPH2, DOCK1, EFNA5, EFNB2, EFNB3, ELMO1, ELMO2, EPHA5, EPHA6, EPHA7, EPHB3, EPHB4, EPHB6, F2R, FAS, FASLG, GAB2, GAB3, GFRA2, GFRA3, GFRA4, GJA1, GNAS, GRAP2, GRB7, HCK, HSP90AA1, IL34, INPP5D, INPPL1, ITGB5, ITK, KIT, KITLG, LYN, MAPK1, MAPK3, MAPK8IP3, NRTN, PAK3, PDGFA, PDGFRA, PELP1, PIK3CB, PIK3CD, PIK3R2, PLCG2, PSPN, PTPN21, RAF1, RASA1, RHOD, RUNX1, SDC3, SH2B2, SH3GL1, SOS1, STAT1, STAT5B, STRN, THOC5, TJP1, TRIO, VCL, WASL, YAP1, YES1.
SRC is functionally linked, without direction, to [same complex] BLNK, LAT, PDPK1, ZAP70.
SRC is functionally linked, without direction, to [same reaction] CXCL12, CXCR4, LPAR2.
SRC is functionally linked, without direction, to [shared input] GP1BA, GP1BB, GP5, GP9.
SRC is inhibited by (-) [inhibition] SLA.